Reaction: 3-oxooctanoyl-CoA + NADPH = (R)-Hydroxyoctanoyl-CoA + NADP(+)
Not balanced or not checked.
Compounds:
- 3-oxooctanoyl-CoA (MNXM1093448; chebi:62619), C29H44N7O18P3S, charge -4, SMILES CCCCCC(=O)CC(=O)SCCNC(=O)CCNC(=O)[C@H](O)C(C)(C)COP(=O)([O-])OP(=O)([O-])OC[C@H]1O[C@@H](N2C=NC3=C2N=CN=C3N)[C@H](O)[C@@H]1OP(=O)([O-])[O-]
- NADPH (MNXM738702; chebi:57783), C21H26N7O17P3, charge -4, SMILES NC(=O)C1=CN([C@@H]2O[C@H](COP(=O)([O-])OP(=O)([O-])OC[C@H]3O[C@@H](N4C=NC5=C4N=CN=C5N)[C@H](OP(=O)([O-])[O-])[C@@H]3O)[C@@H](O)[C@H]2O)C=CC1
- (R)-Hydroxyoctanoyl-CoA (MNXM4930; biggM:R_3hocoa)
- NADP(+) (MNXM5; chebi:58349), C21H25N7O17P3, charge -3, SMILES NC(=O)C1=CC=C[N+]([C@@H]2O[C@H](COP(=O)([O-])OP(=O)([O-])OC[C@H]3O[C@@H](N4C=NC5=C4N=CN=C5N)[C@H](OP(=O)([O-])[O-])[C@@H]3O)[C@@H](O)[C@H]2O)=C1

The same reaction in each source database:
- BiGG: Nicotinamide adenine dinucleotide phosphate + (R)-Hydroxyoctanoyl-CoA = 3-Oxooctanoyl-CoA + H+ + Nicotinamide adenine dinucleotide phosphate - reduced
- ModelSEED: NADPH + H+ + 3-Oxooctanoyl-CoA = NADP + (R)-Hydroxyoctanoyl-CoA

Names: 3R 3 Hydroxyacyl CoANADP oxidoreductase; (3R)-3-Hydroxyacyl-CoA:NADP+ oxidoreductase; RHACOAR80; acetoacetyl-CoA reductase
EC numbers: 1.1.1.36 (acetoacetyl-CoA reductase)
Source identifiers: BiGG RHACOAR80, ModelSEED rxn12771
MetaNetX MNXR188806
